cis-19-docosanoyl-ACP (cpd16911) in ModelSEED biochemistry

formula C33H61N2O8PRS, charge -1, mass 677.0

Formed in:
- NADPH + H+ + Malonyl-acyl-carrierprotein- + eicosanoyl-ACP <=> H2O + NADP + CO2 + ACP + cis-19-docosanoyl-ACP (rxn13433)
Consumed in:
- 9 NADH + 9 NADPH + 18 H+ + 9 Malonyl-acyl-carrierprotein- + cis-19-docosanoyl-ACP <=> 9 H2O + 9 NAD + 9 NADP + 9 CO2 + 9 ACP + cis-19-C40oyl-ACP (rxn13452)
- 10 NADH + 10 NADPH + 20 H+ + 10 Malonyl-acyl-carrierprotein- + cis-19-docosanoyl-ACP <=> 10 H2O + 10 NAD + 10 NADP + 10 CO2 + 10 ACP + cis-19-C42oyl-ACP (rxn13453)
- 8 NADH + 8 NADPH + 16 H+ + 8 Malonyl-acyl-carrierprotein- + cis-19-docosanoyl-ACP <=> 8 H2O + 8 NAD + 8 NADP + 8 CO2 + 8 ACP + cis-C38oyl-ACP (rxn13454)